Relations of Homo sapiens EEF1B2P5 in Comparative Toxicogenomics Database, through Pathway Commons

EEF1B2P5 is affected by all-trans-retinoic acid [PMID 23724009].